Pathway: dTTP biosynthesis
Organism: Xanthomonas citri pv. citri (strain 306)

Class: Pyrimidine metabolism

Member: Thymidylate synthase, gene thyA (XAC0842), UniProt Q8PP46, EC 2.1.1.45
  dUMP + (6R)-5,10-methylene-5,6,7,8-tetrahydrofolate = 7,8-dihydrofolate + dTMP [RHEA:12104]
  Location: Cytoplasm
  Function: Catalyzes the reductive methylation of 2'-deoxyuridine-5'-monophosphate (dUMP) to 2'-deoxythymidine-5'-monophosphate (dTMP) while utilizing 5,10-methylenetetrahydrofolate (mTHF) as the methyl donor and reductant in the reaction, yielding dihydrofolate (DHF) as a by-product. This enzymatic reaction provides an intracellular de novo source of dTMP, an essential precursor for DNA biosynthesis.
  Evidence for the pathway: by sequence model
